Pathway: gluconeogenesis
Organism: Methanosarcina acetivorans (strain ATCC 35395 / DSM 2834 / JCM 12185 / C2A)

Class: Carbohydrate biosynthesis

Member: Triosephosphate isomerase, gene tpiA (MA_4607), UniProt Q8THB0, EC 5.3.1.1
  D-glyceraldehyde 3-phosphate = dihydroxyacetone phosphate [RHEA:18585]
  Location: Cytoplasm
  Function: Involved in the gluconeogenesis. Catalyzes stereospecifically the conversion of dihydroxyacetone phosphate (DHAP) to D-glyceraldehyde-3-phosphate (G3P).
  Evidence for the pathway: by sequence model
